Threonine
Mus musculus, Comparative Toxicogenomics Database, MeSH D013912

Effects on cell and tissue processes:
- [methylone affects amino acid biosynthetic process] which results in increased abundance of Threonine, in Hepatocytes, Cells, Cultured (PMID 31494693)
- [bisphenol A affects amino acid metabolic process] which results in decreased abundance of Threonine, in Plasma (PMID 36432690)
- [[bisphenol A co-treated with Resveratrol co-treated with Corn Oil] affects amino acid metabolic process] which results in decreased abundance of Threonine, in Plasma (PMID 36432690)
- [bisphenol F affects amino acid metabolic process] which results in increased abundance of Threonine, in Liver (PMID 38685157)
- Metformin inhibits the reaction [[[sodium arsenate results in increased abundance of Arsenic] which affects amino acid metabolic process] which results in decreased abundance of Threonine], in Plasma (PMID 37759824)
- Resveratrol inhibits the reaction [[[sodium arsenate results in increased abundance of Arsenic] which affects amino acid metabolic process] which results in decreased abundance of Threonine], in Plasma (PMID 37759824)
- [[sodium arsenate results in increased abundance of Arsenic] which affects amino acid metabolic process] which affects the abundance of Threonine, in Serum (PMID 37759824)
- [[sodium arsenate results in increased abundance of Arsenic] which affects amino acid metabolic process] which results in decreased abundance of Threonine, in Plasma (PMID 37759824)
- [Tetrachlorodibenzodioxin affects amino acid metabolic process] which results in increased abundance of Threonine, in Liver (PMID 38013089)
- [[Vehicle Emissions results in increased abundance of Particulate Matter] which affects neurotransmitter metabolic process] which results in decreased abundance of Threonine, in Frontal Lobe (PMID 38056096)
- [decabromodiphenyl ethane affects threonine metabolic process] which results in increased abundance of Threonine, in Liver (PMID 35817173)
- [Endosulfan affects threonine metabolic process] which results in decreased abundance of Threonine, in Serum (PMID 30502743)
- [endosulfan sulfate affects threonine metabolic process] which results in decreased abundance of Threonine, in Serum (PMID 30502743)
